siah-1, Protein SIAH-1 (Caenorhabditis elegans)
===============================================

Lipid-related gene in the LIPID MAPS Proteome Database (LMP008216). Gene ID 177138. UniProt Q965X6.

Synonyms: CELE_Y37E11AR.2
Alternate names: Protein SIAH-1
EC Number: 6.3.2.-
Function: E3 ubiquitin-protein ligase that mediates ubiquitination and subsequent proteasomal degradation of target proteins. E3 ubiquitin ligases accept ubiquitin from an E2 ubiquitin- conjugating enzyme in the form of a thioester and then directly transfers the ubiquitin to targeted substrates. It probably triggers the ubiquitin-mediated degradation of different substrates (By similarity). {ECO:0000250}.
Pathway: Protein modification; protein ubiquitination.
Similarity: Belongs to the SINA (Seven in absentia) family. {ECO:0000305}.
Similarity: Contains 1 RING-type zinc finger. {ECO:0000255 PROSITE-ProRule:PRU00175}.
Similarity: Contains 1 SIAH-type zinc finger. {ECO:0000255 PROSITE-ProRule:PRU00455}.
Subunit: Interacts with tir-1. {ECO:0000269 PubMed:15048112}.
KEGG pathways: Ubiquitin mediated proteolysis; Wnt signaling pathway
GO function: ligase activity (IEA); ubiquitin-protein transferase activity (IEA); zinc ion binding (IEA)
GO process: multicellular organismal development (IEA); ubiquitin-dependent protein catabolic process (IEA)
GO component: nucleus (IEA)
Domains: E3 ubiquitin-protein ligase SINA like; SIAH-type domain; Seven-in-absentia protein, TRAF-like domain; TRAF-like; Zinc finger, RING-type; Zinc finger, RING/FYVE/PHD-type; Zinc finger, SIAH-type